MNXR160027: O antigen group O:55 flippase

Reaction: Periplasmic O antigen group O:30 repeat unit on undecaprenyl diphosphate carrier [side 1] = Periplasmic O antigen group O:30 repeat unit on undecaprenyl diphosphate carrier [side 2]
Mass and charge balanced. Transport between compartments.
Compounds:
- Periplasmic O antigen group O:30 repeat unit on undecaprenyl diphosphate carrier (MNXM1094386; biggM:udcdpglcnac_b1_3_glc_a1_4_fuc_a1_3_acper)

The same reaction in each source database:
- BiGG OA55F (O antigen group O:55 flippase): Periplasmic O antigen group O:30  repeat unit on undecaprenyl diphosphate carrier [periplasm] = Periplasmic O antigen group O:30  repeat unit on undecaprenyl diphosphate carrier [cytosol]
